# Immunodeficiency associated with DNA repair defects
KEGG disease H00094
Category: Primary immunodeficiency

A number of genetically determined disorders collectively called as the chromosome breakage syndromes or DNA-repair disorders have a characteristic cytogenetic feature, chromosome instability. They are all autosomal recessive, show an increased tendency for chromosomal aberrations and to develop malignancies. Ataxia telangiectasia (AT), Nijmegen breakage syndrome (NBS), and an ataxia-like disorder (ATLD), are chromosome instability disorders that are defective in the ataxia telangiectasia mutated (ATM), NBS, and Mre11 genes, respectively. These genes are critical in maintaining cellular resistance to ionizing radiation (IR), which kills largely by the production of double-strand breaks (DSBs). Bloom syndrome involves a defect in the BLM helicase, which seems to play a role in restarting DNA replication forks that are blocked at lesions, thereby promoting chromosome stability. A point mutational change in DNA ligase I was identified in a unique immunodeficient individual who suffered recurrent sinopulmonary infection leading to bronchiectasis. A non-inactivating mutational change in DNA ligase IV has also been identified in a leukaemia patient, who was dramatically over-sensitive to radiotherapy.

Genes
  (AT) ATM (ATM serine/threonine kinase)
  (ATLD) MRE11A (MRE11 double strand break repair nuclease)
  (NBS) NBS1 (nibrin)
  (LIG4S) LIG4 (DNA ligase 4)
  (BLM) BLM (BLM RecQ like helicase)
  (IMD96) LIG1 (DNA ligase 1)
  (IMD54) MCM4 (minichromosome maintenance complex component 4)
  (LICS) NSMCE3 (NSE3 component of SMC5/6 complex)

Pathways
  Homologous recombination (hsa03440)
  Non-homologous end-joining (hsa03450)
  Base excision repair (hsa03410)

Networks
  Base excision repair (nt06504)
  Double-strand break repair (nt06506)
  DNA replication (nt06509)

Parent group
  Disorders of adaptive immunity
  Primary immunodeficiency disease

Subgroups
  Ataxia telangiectasia (AT)
  Ataxia-telangiectasia-like syndrome (ATLD)
  Nijmegen breakage syndrome (NBS)
  DNA ligase I deficiency (IMD96)
  DNA ligase IV deficiency (LIG4S)
  Bloom syndrome (BLM)
  IMAGE-I syndrome
  FILS syndrome
  Lung disease, immunodeficiency, and chromosome breakage syndrome (LICS)

Classification
  Human diseases in ICD-11 classification > 04 Diseases of the immune system > Primary immunodeficiencies > 4A01  Primary immunodeficiencies due to disorders of adaptive immunity
  Pathway-based classification of diseases > Replication, repair and transcription > nt06509  DNA replication
  Pathway-based classification of diseases > Replication, repair and transcription > nt06504  Base excision repair
  Pathway-based classification of diseases > Replication, repair and transcription > nt06506  Double-strand break repair

Cross-references
  ICD-11: 4A01.31
  OMIM: 619774 609981 617241

References
  Thompson LH and Schild D. Recombinational DNA repair and human disease. Mutat Res 509:49-78 (2002) doi:10.1016/S0027-5107(02)00224-5
  Kumar A et al. Current perspectives on primary immunodeficiency diseases. Clin Dev Immunol 13:223-59 (2006) doi:10.1080/17402520600800705
  Morra M et al. Genetic diagnosis of primary immune deficiencies. Immunol Allergy Clin North Am 28:387-412, x (2008) doi:10.1016/j.iac.2008.01.004
  Geha RS et al. Primary immunodeficiency diseases: an update from the International Union of Immunological Societies Primary Immunodeficiency Diseases Classification Committee. J Allergy Clin Immunol 120:776-94 (2007) doi:10.1016/j.jaci.2007.08.053
  Maffucci P et al. Biallelic mutations in DNA ligase 1 underlie a spectrum of immune deficiencies. J Clin Invest 128:5489-5504 (2018) PMID:30395541 [IMD96]
  Casey JP et al. Recessive mutations in MCM4/PRKDC cause a novel syndrome involving a primary immunodeficiency and a disorder of DNA repair. J Med Genet 49:242-5 (2012) PMID:22499342 [IMD54]
  van der Crabben SN et al. Destabilized SMC5/6 complex leads to chromosome breakage syndrome with severe lung disease. J Clin Invest 126:2881-92 (2016) PMID:27427983 [LICS]
